Integrating Network Pharmacology and Experimental Validation to Explore the Key Mechanism of Gubitong Recipe in the Treatment of Osteoarthritis
Integrating Network Pharmacology and Experimental Validation to Explore the Key Mechanism of Gubitong Recipe in the Treatment of Osteoarthritis. Guang-yao Chen, et al. Comput Math Methods Med. 2022;2022:7858925. PMC9200584, F3

(a) Dot plot for the top 40 KEGG pathways. (b) Network of 6 OA-related pathways identified from KEGG enrichment analysis and their corresponding targets. (c) The associations of signaling pathway predicted by KEGG. (d) GO enrichment analysis.

Automatic matches of the figure's words to Homo sapiens gene names (unchecked): KDR, MAPK14, FOS, NOS2, MAPK3, MCL1, IFNG, HSP90AA1, XIAP, TP53, CHUK, PRKCA, CXCL11, CXCL8, SELE, NFKBIA, MMP9, BCL2, RELA, JUN, SPP1, CCL2, EGFR, PTGS2, MYC, EGF, COL3A1, HMOX1, VEGFA, CASP3, CXCL2, BCL2L1, NOS3, CXCL10, MMP3, PLAU, CASP9, IKBKB, NLRP3, TNF
Automatic matches of the figure's words to Mus musculus gene names (unchecked): oel, Kdr, Mapk14, Fos, Nos2, Mapk3, Mcl1, Ifng, Hsp90aa1, Xiap, Chuk, Prkca, Cxcl11, Sele, Nfkbia, Mmp9, Bcl2, Rela, Jun, Spp1, Ccl2, Egfr, Ptgs2, Myc, Egf, Col3a1, Hmox1, Vegfa, Casp3, Cxcl2, Bcl2l1, Nos3, Cxcl10, Mmp3, Plau, Casp9, Ikbkb, Nlrp3, Tnf
